Sodium Acetate
Homo sapiens, Comparative Toxicogenomics Database, MeSH D019346

Sodium Acetate results in increased expression of mRNA:
- ACOX1, ACSS1, ACSS2, NAT2, PCK1 (PMID 36156098)

Interactions in context:
- [Sodium Acetate co-treated with acetic anhydride] results in increased acetylation of APOB protein (PMID 11304478)
- Sodium Acetate promotes the reaction [biochanin A results in increased expression of CYP1A1 mRNA] (PMID 31621310)
- Sodium Acetate promotes the reaction [Tetrachlorodibenzodioxin results in increased expression of CYP1A1 mRNA] (PMID 31621310)
- Sodium Acetate promotes the reaction [biochanin A results in increased expression of CYP1B1 mRNA] (PMID 31621310)
- Sodium Acetate promotes the reaction [Tetrachlorodibenzodioxin results in increased expression of CYP1B1 mRNA] (PMID 31621310)
- Sodium Acetate inhibits the reaction [[Ionomycin co-treated with Tetradecanoylphorbol Acetate] results in increased activity of IL2 protein] (PMID 17615583)
- Sodium Acetate inhibits the reaction [[Ionomycin co-treated with Tetradecanoylphorbol Acetate] promotes the reaction [NFATC2 protein binds to KPNB1 protein]] (PMID 17615583)
- Sodium Acetate inhibits the reaction [[Ionomycin co-treated with Tetradecanoylphorbol Acetate] affects the localization of NFATC2 protein] (PMID 17615583)
- Sodium Acetate inhibits the reaction [[Ionomycin co-treated with Tetradecanoylphorbol Acetate] results in increased activity of NFATC2 protein] (PMID 17615583)
- Sodium Acetate promotes the reaction [Tetrachlorodibenzodioxin results in increased expression of UGT1A1 mRNA] (PMID 31621310)
